Reaction: inosine (MNXM1103335) + UNKNOWN (MNXM1104964) + chorismate (MNXM337) = futalosine (MNXM3596)
Not balanced or not checked.
Compounds:
- inosine (MNXM1103335; chebi:17596), C10H12N4O5, charge 0, SMILES OC[C@H]1O[C@@H](N2C=NC3=C2N=CN=C3O)[C@H](O)[C@@H]1O
- UNKNOWN (MNXM1104964; seedM:cpd28297)
- chorismate (MNXM337; chebi:29748), C10H8O6, charge -2, SMILES C=C(O[C@@H]1C=C(C(=O)[O-])C=C[C@H]1O)C(=O)[O-]
- futalosine (MNXM3596; chebi:58863), C19H17N4O7, charge -1, SMILES O=C([O-])C1=CC=CC(C(=O)CC[C@H]2O[C@@H](N3C=NC4=C3N=CNC4=O)[C@H](O)[C@@H]2O)=C1

The same reaction in each source database:
- ModelSEED: Chorismate + Inosine + UNKNOWN = Futalosine

Names: RXN-10621.c

Source identifiers: ModelSEED rxn20983
MetaNetX MNXR175775
